KCNAB1 protein (gene KCNAB1, UniProt A6QPP0, BMDBP02660)

Organism: Bos taurus
Type: enzyme
General function: Energy production and conversion

Associated metabolites:
Potassium